SIN3A: pathway-derived functional interactions
Reactome functional interaction network. Organism: Homo sapiens.

SIN3A acts on [activation] GLI3.
SIN3A acts on [expression control, same complex] TGIF1, ZNFX1.
SIN3A acts on [expression control] AJUBA, ARL6IP1, ASCL1, AURKA, BAG6, BCL2L2, BRCA1, BRD9, CARD8, CCDC85B, CDC45, CDC6, CEACAM5, DAD1, DDAH2, DDX5, DHRS2, DPEP1, E2F3, EGR1, ERBB3, H1-2, H1-4, H2AC11, H2AC12, H2AC20, H2AC21, H2AC4, H2AC6, H2AC7, HCFC1, HIRA, HSP90AB1, HSPA1B, HSPA5, ID1, ID2, JUNB, KLF1, LIN28A, MAGEA12, MAGEA2, MAGEA3, MCM7, MCM8, MED15, NEDD8, NEUROD4, NFKBIA, ORC6, PCNA, PHF19, PLK1, PPM1F, PRAME, PRMT5, STAT1, STAT5A, STRN3, TAF5L, THAP7, UBE2L3, UNK, ZNF143, ZNF280A, ZNF280B, ZNF460, ZNF587, ZNF595, ZNF718, ZNF805.
SIN3A acts on and is acted on by [activation, catalysis, same complex, shared input] H3-3A, H3C1, H3C15, H4C1.
SIN3A inhibits (-) [inhibition, same complex, shared input] SMAD2, SMAD4.
SIN3A inhibits (-) [inhibition] GLI1, SMAD3.
SIN3A inhibits (-) and is acted on by [activation, inhibition, shared input] CREBBP.
SIN3A inhibits (-) and is acted on by [activation, inhibition] ARRB2, ASH2L, CITED1, DPY30, EP300, GATA1, KAT2B, KMT2A, KMT2B, KMT2C, KMT2D, RBBP5, SETD1A, SMO, WDR5, ZFPM1.
SIN3A is acted on by [activation, same complex, shared input] CBFB, MECP2, MITF, MYB, RUNX1.
SIN3A is acted on by [catalysis] TOPORS.
SIN3A is acted on by [expression control] FOS, NFYA, NFYB, PBX3, SP1, SP2.
SIN3A is functionally linked, without direction, to [activation, expression control, inhibition] PRMT1.
SIN3A is functionally linked, without direction, to [same complex, same reaction, shared input] CTNNB1, DNMT1, LEF1, STAT3, TCF7, TCF7L1, TCF7L2.
SIN3A is functionally linked, without direction, to [same complex, shared input] BAZ2A, DNMT3B, FOXO1, HDAC1, HDAC2, HINT1, MAX, MXD1, NCOR1, PPARA, PRMT6, RBBP4, RBBP7, RXRA, SAP18, SAP30, SIN3B, SMARCA5, SUFU, TBL1X, TBL1XR1, TP53, UBE3A.
SIN3A is functionally linked, without direction, to [same complex] ARID4B, CTBP1, SAP130, SAP30BP, SAP30L, SKI, SKIL, SUDS3, TRIM28.
SIN3A is functionally linked, without direction, to [shared input] CARM1, CHD9, FABP1, HELZ2, MED1, NCOA1, NCOA2, NCOA6, SMARCD3, SUMO1, TGS1, TTF1, UBE2I.